EC 2.7.7.50: mRNA guanylyltransferase (BRENDA) (part 1 of 4)
Reaction: GTP + (5')ppPur-mRNA = diphosphate + G(5')pppPur-mRNA
Class: Transferases > Transferring phosphorus-containing groups > Nucleotidyltransferases
Synonyms: A103R, A103R protein, cap guanylyltransferase-methyltransferase, capping enzyme, capping enzyme guanylyltransferase, Ceg1, CmCeg1, D1 protein, GlCeg1, GTase, GTP:RNA GTase, guanylyltransferase mRNA capping, HCE, messenger RNA guanylyltransferase, More, mRNA capping enzyme, mRNA guanylyl transferase, mRNA-capping enzyme, nsP1, protein lambda2, RNA capping enzyme, RNA guanylyltransferase, TbCgm1, TTM-type RTPase-GTase, VACWR106, VP3
MetaCyc pathways: mRNA capping I

Protein:
- Vaccinia virus, Vaccinia virus WR, Saccharomyces cerevisiae, Rattus norvegicus, Triticum aestivum, Mammalian orthoreovirus 3 Dearing, Avian orthoreovirus 1733, Giardia intestinalis, bamboo mosaic virus, Trypanosoma brucei, Saccharomyces cerevisiae YSB709, Escherichia coli, Mus musculus, Homo sapiens, Drosophila melanogaster, Lyssavirus rabies, Lyssavirus rabies RC-HL [Myette J.R.; Niles E.G. 1996, Martin 1975a, Martin 1975b, Ensinger 1975, Martin 1976, Monroy 1978a, Itho 1987, Shuman 1982, Shuman 1990a, Shuman 1990b, Itoh 1984a, Itoh 1984b, Wang 1984, Keith 1982, Mao 1991, Monroy 1978b, Myette 1996, Luongo 2000, Hsiao 2002, Bougie 2004a, Bougie 2004b, Hausmann 2005, Huang 2004, Takagi 2007, Lin 2012]
- further papers [Hu 2011, Sen 2017, Hoefer 2016, Ramanathan 2016, Mullen 2017, Fujiwara 2019, Chen 2017, Ogino 2016]
- CMA035C; Cyanidioschyzon merolae, Cyanidioschyzon merolae CMA035C [Hausmann 2005]
- HeLa cells; Homo sapiens [Groner 1978, Shuman 1982, Venkatesan 1980, Vankatesan 1990]
- LEF-4 subunit of DNA-dependent RNA-polymerase; i.e. baculovirus; Autographa californica nucleopolyhedrovirus [Guarino 1998]
- Orf3p gene product; Kluyveromyces lactis [Tiggemann 2001]
- RNA 5'-triphosphatase-deficient mutant strain; gene CEG1; Saccharomyces cerevisiae [Yamada-Okabe 1998]
- calf; Bos taurus [Nishikawa 1982]
- crystal structure: Protein Data Bank 1CKO; Paramecium bursaria Chlorella virus 1 [Hakansson 1998]
- from infected Trichoplusia ni insect cells via baculovirus; Mammalian orthoreovirus 3 [Luongo 2000]
- from infected mouse fibroblasts; Mammalian orthoreovirus 3 [Mao 1991]
- gene A103R; Paramecium bursaria Chlorella virus 1 [Souliere 2008]
- gene CEG1; Saccharomyces cerevisiae [Fresco 1994]
- gene CEG1, encoding the alpha-subunit; Saccharomyces cerevisiae [Shibagaki 1992]
- i.e. TMV; from infected Nicotiana tabacum leaves; tobacco mosaic virus [Dunigan 1990]
- l3 genome segment, protein lambdaC; Avian orthoreovirus [Hsiao 2002]
- mino core protein VP4; from infected Spodoptera frugiperda cells via baculovirus; i.e. BTV serotype 10; bluetongue virus serotype 10 [Martinez-Costas 1998]
- pep4, protease-deficient mutant; Saccharomyces cerevisiae [Itoh 1983]
- temperature-sensitive growth defect mutant ceg1-25; gene CEG1; Saccharomyces cerevisiae [Ho 1998b]
- A103R (Q84424); Paramecium bursaria Chlorella virus 1 [Swift 2012, Issur 2013]
- ceg1 (P40997) (mRNA-capping enzyme subunit alpha); Schizosaccharomyces pombe, Schizosaccharomyces pombe ATCC 24843 [Doamekpor 2014]
- CEG1 (Q01159); Saccharomyces cerevisiae [Bharati 2016]
- CEG1 (Q01159) (mRNA-capping enzyme subunit alpha); Saccharomyces cerevisiae, Saccharomyces cerevisiae ATCC 204508 [Takizawa 2013]
- MIMI_R382 (Q5UQX1) (a giant virus of amoeba, e.g. isolated parasite of Acanthamoeba polyphaga); Acanthamoeba polyphaga Mimivirus [Benarroch 2008]
- OPG113 (P04298) (mRNA-capping enzyme catalytic subunit); Vaccinia virus, Vaccinia virus Western Reserve, Vaccinia virus IHDW [Kyrieleis 2014, Tate 2016]
- P03314 (viral polyprotein); Yellow fever virus [Stahla-Beek 2012]
- P29990 (viral polyprotein); Dengue virus, Dengue virus 16681 [Stahla-Beek 2012]
- Q1H8W7; Chikungunya virus [Bullard-Feibelman 2016]
- Rngtt (O55236); Mus musculus [Yue 1997]
- Rngtt (O55236) (mRNA capping enzyme); Mus musculus [Ho 1998a]
- RNGTT (O60942); Homo sapiens [Yue 1997, Picard-Jean 2013, Chu 2011]
- Segment-3 (Q9INI4); Banna virus [Jaafar 2005]

Reaction and mechanism:
- GTP + (5')ppPur-mRNA = diphosphate + G(5')pppPur-mRNA (ATP/GTP-binding-site motif A, residues 379-386); Avian orthoreovirus [Hsiao 2002]
- GTP + (5')ppPur-mRNA = diphosphate + G(5')pppPur-mRNA (GTP:RNA GTase, the GTase component of MimiCE, catalyzes a reversible two-step ping-pong reaction. The first step entails nucleophilic attack of the enzyme at the a phosphorus of GTP to form a covalent enzyme-(lysyl-N)-GMP intermediate plus pyrophosphate. In the second step, the beta-phosphate of 50 diphosphate-terminated RNA attacks the enzyme-GMP intermediate to form the GpppRNA cap and expel the lysine nucleophile); Acanthamoeba polyphaga Mimivirus [Benarroch 2008]
- GTP + (5')ppPur-mRNA = diphosphate + G(5')pppPur-mRNA (Lys294 is located in the active site in a KXDG-conserved motif); Mus musculus [Yue 1997]
- GTP + (5')ppPur-mRNA = diphosphate + G(5')pppPur-mRNA (RNA guanylyltransferase activity is involved in the synthesis of the cap structure found at the 5' end of eukaryotic mRNAs. The RNA guanylyltransferase activity is a two-step ping-pong reaction in which the enzyme first reacts with GTP to produce the enzyme-GMP covalent intermediate with the concomitant release of diphosphate. In the second step of the reaction, the GMP moiety is then transferred to a diphosphorylated RNA. Both reactions are reversible. The second step comprises the limiting steps for both the direct and reverse overall reactions); Paramecium bursaria Chlorella virus 1 [Souliere 2008]
- GTP + (5')ppPur-mRNA = diphosphate + G(5')pppPur-mRNA (active domain between residues 520 and 545, comprises both activities, the ATPase and guanylyltransferase activity); Vaccinia virus [Myette 1996]
- GTP + (5')ppPur-mRNA = diphosphate + G(5')pppPur-mRNA (active site); Saccharomyces cerevisiae, Mammalian orthoreovirus 3 [Fresco 1994, Luongo 2000]
- GTP + (5')ppPur-mRNA = diphosphate + G(5')pppPur-mRNA (active site Lys177); Kluyveromyces lactis [Tiggemann 2001]
- GTP + (5')ppPur-mRNA = diphosphate + G(5')pppPur-mRNA (active site Lys190); Mammalian orthoreovirus 3 [Luongo 2000]
- GTP + (5')ppPur-mRNA = diphosphate + G(5')pppPur-mRNA (conserved KXDG-motif); Mus musculus, Autographa californica nucleopolyhedrovirus, Kluyveromyces lactis [Yue 1997, Guarino 1998, Tiggemann 2001]
- GTP + (5')ppPur-mRNA = diphosphate + G(5')pppPur-mRNA (guanylyltransferase domain: residues 211-597); Mus musculus [Ho 1998a]
- GTP + (5')ppPur-mRNA = diphosphate + G(5')pppPur-mRNA (mRNA containing a guanosine residue linked 5' through three phosphates to the 5' position of the terminal residue); Homo sapiens, Rattus norvegicus, Vaccinia virus, tobacco mosaic virus [Shuman 1982, Dunigan 1990, Vankatesan 1990]
- GTP + (5')ppPur-mRNA = diphosphate + G(5')pppPur-mRNA (magnesium binding likely activates the lysine nucleophile by increasing its acidity and by biasing the deprotonated nucleophile into conformations conducive to intermediate formation); Paramecium bursaria Chlorella virus 1 [Swift 2012]
- GTP + (5')ppPur-mRNA = diphosphate + G(5')pppPur-mRNA (mechanism of capping); Homo sapiens, Rattus norvegicus, Vaccinia virus, tobacco mosaic virus [Shuman 1982, Dunigan 1990, Vankatesan 1990]
- GTP + (5')ppPur-mRNA = diphosphate + G(5')pppPur-mRNA (mechanism of intermediate formation); Paramecium bursaria Chlorella virus 1 [Hakansson 1998]

Natural substrates and products:
- RNA polymerase II primary transcripts are substrates for the cellular capping enzyme; Homo sapiens [Groner 1978]
- mRNA capping enzyme; Saccharomyces cerevisiae, Homo sapiens, Rattus norvegicus, Vaccinia virus [Itho 1987, Shuman 1982]
- phosphorylated C-terminal domain of RNA polymerase II couples capping to transcription elongation, which results in selective capping of RNA polymerase II transcripts; Mus musculus [Yue 1997]
- specific post-transcriptional modification of the 5'-terminus of mRNA; Vaccinia virus [Ensinger 1975]
- the virus possesses a trifunctional capping enzyme composed of a metal-dependent RTPase module fused to guanylyltransferase and guanine-N7 methyltransferase domains with a minimized tunnel fold and an active site strikingly similar to that of yeast Cet1. GTP:RNA GTase is the GTase component of MimiCE; Acanthamoeba polyphaga Mimivirus [Benarroch 2008]
- GTP + (5')pp-mRNA -> diphosphate + G(5')ppp-mRNA; Mus musculus, Homo sapiens, Saccharomyces cerevisiae [Ramanathan 2016, Mullen 2017, Fujiwara 2019]
- GTP + (5')ppPur-mRNA <=> diphosphate + G(5')pppPur-mRNA; Paramecium bursaria Chlorella virus 1, Acanthamoeba polyphaga Mimivirus [Souliere 2008, Benarroch 2008]
- GTP + pp(5')RNA -> G(5')ppp(5')RNA + diphosphate (interaction of RNA 5'-triphosphatase and mRNA guanylyltransferase of the capping enzyme complex is essential for function and viability in vivo); Saccharomyces cerevisiae [Ho 1998b]
- GTP + pp(5')RNA -> G(5')ppp(5')RNA + diphosphate (mouse guanylyltransferase domain can substitute the deficient enzyme in Saccharomyces cerevisiae mutant in vivo); Saccharomyces cerevisiae [Ho 1998b]
- GTP + pp(5')RNA -> G(5')ppp(5')RNA + diphosphate (mouse guanylyltransferase domain can substitute the deficient enzyme in Saccharomyces cerevisiae mutant in vivo; product: guanosine residue linked 5' through three phosphates to the 5' position of the terminal residue); Mus musculus [Ho 1998a]
- GTP + pp(5')RNA <=> G(5')ppp(5')RNA + diphosphate; Giardia intestinalis, Cyanidioschyzon merolae, Cyanidioschyzon merolae CMA035C [Hausmann 2005]
- GTP + pp(5')RNA <=> G(5')ppp(5')RNA + diphosphate (interaction of RNA 5'-triphosphatase and mRNA guanylyltransferase of the capping enzyme complex is essential for function and viability in vivo; product: guanosine residue linked 5' through three phosphates to the 5' position of the terminal residue); Saccharomyces cerevisiae [Yamada-Okabe 1998]
- GTP + pp(5')RNA <=> G(5')ppp(5')RNA + diphosphate (product: guanosine residue linked 5' through three phosphates to the 5' position of the terminal residue); Rattus norvegicus, Vaccinia virus, Saccharomyces cerevisiae [Shuman 1982, Fresco 1994]
- GTP + pp(5')RNA <=> G(5')ppp(5')RNA + diphosphate (yeast RNA 5'-triphosphatase enzyme can be substituted by the enzyme of Candida albicans, but not by the human enzyme, to function in the capping enzyme complex together with the mRNA guanylyltransferase; product: guanosine residue linked 5' through three phosphates to the 5' position of the terminal residue); Saccharomyces cerevisiae [Yamada-Okabe 1998]
- GTP + pp(5')RNA => G(5')ppp(5')RNA + diphosphate (product: guanosine residue linked 5' through three phosphates to the 5' position of the terminal residue); Homo sapiens [Shuman 1982]
- GTP + ppp(5')RNA <=> G(5')pppp(5')RNA + diphosphate (product: guanosine residue linked 5' through four phosphates to the 5' position of the terminal residue); Rattus norvegicus, Vaccinia virus [Shuman 1982]
- GTP + ppp(5')RNA => G(5')pppp(5')RNA + diphosphate (product: guanosine residue linked 5' through four phosphates to the 5' position of the terminal residue); Homo sapiens [Shuman 1982]
- NAD-capped RNA + H2O -> ? (NudC is a single-strand-specific RNA-decapping enzyme with a strong preference for a purine as first nucleotide); Escherichia coli [Hoefer 2016]
- NTP + H2O -> NDP + phosphate; Vaccinia virus [Myette J.R.; Niles E.G. 1996]

Substrates and products:
- RNA guanylyltransferase Ceg1 has dual specificity and interacts not only with Ser5P but also with Ser7P of the C-terminal domain of RNA polymerase II. Ser7 of the C-terminal domain is essential for the unconditional growth and efficient priming of the mRNA capping complex. Residues Arg159 and Arg185 of Ceg1 are the key residues that interact with the Ser5P, while Lys175 interacts with Ser7P of the C-terminal domain. These interactions appear to be in a specific pattern of Ser5PSer7PSer5P in a tri-heptad C-terminal domain (YSPTS(P)-PSYSPTSPS(P)YSPTS(P)PS); Saccharomyces cerevisiae [Bharati 2016]
- activities associated with vaccinia capping enzyme complex: 1. GTP-RNA guanylyltransferase, 2. RNA (guanine-7)-methyltransferase, 3. RNA triphosphatase, 4. GTP-diphosphate exchange, 5. nucleoside triphosphate phosphorylase; Vaccinia virus [Shuman 1982, Shuman 1990a]
- an RNAI mutant with a paired 5' end, as well as native Escherichia coli 5S rRNA (also possessing a paired 5' end) are resistant to enzyme processing; Escherichia coli [Hoefer 2016]
- autoguanylylation; Mammalian orthoreovirus 3, Mammalian orthoreovirus 3 Dearing, Avian orthoreovirus, Avian orthoreovirus 1733 [Luongo 2000, Hsiao 2002]
- bifunctional enzyme catalyzing GTP methylation and subsequent transfer of the m7GMP moiety from m7GTP to the 5'-diphosphate end of viral RNA; bamboo mosaic virus [Hu 2011]
- detection of GTase activity by label transfer from radiolabeled GTP to the enzyme, formation of an SDS-stable about 75 kDa nucleotidyl-protein adduct; Acanthamoeba polyphaga Mimivirus [Benarroch 2008]
- enzyme also catalyzes GTP-diphosphate exchange; Homo sapiens, Rattus norvegicus, Vaccinia virus, Saccharomyces cerevisiae, Mammalian orthoreovirus 3, Mammalian orthoreovirus 3 Dearing, bluetongue virus serotype 10 [Shuman 1982, Itoh 1984b, Mao 1991, Martinez-Costas 1998]
- enzyme also contains RNA 5'-triphosphatase activity, located at the N-terminus; Mus musculus, Homo sapiens [Yue 1997]
- enzyme forms a covalent enzyme-GTP intermediate of apparent MW 45000; Saccharomyces cerevisiae [Itoh 1983]
- generation of RNAs harboring various different cap analogues. Cap-dependent translation can occur in the absence of theN7-methyl group on the cap structure provided that alternative modifications enable appropriate binding to eIF4E; Paramecium bursaria Chlorella virus 1 [Issur 2013]
- in absence of acceptor RNA, the enzyme forms a nucleotidyl intermediate by phosphoamidate linkage of GMP; Saccharomyces cerevisiae [Itoh 1984b]
- lacks strict sequence specificity, homoribonucleotides containing purines are preferred, in presence of diphosphate the enzyme catalyzes the phosphorolysis of the dinucleoside triphosphate G(5')pp(5')A but not of m7(5')pp(5')A; Vaccinia virus [Martin 1976]
- little sequence specificity for RNA acceptor; Triticum aestivum [Keith 1982]
- no acceptor: RNA with 5'-hydroxyl terminus; Vaccinia virus [Shuman 1982]
- no acceptor: RNA with a single 5'-terminal phosphate; Vaccinia virus, Triticum aestivum [Martin 1975b, Shuman 1982, Keith 1982]
- no acceptor: ppGp; Saccharomyces cerevisiae [Itoh 1984b]
- no activity with ATP; Kluyveromyces lactis [Tiggemann 2001]
- no activity with ATP, CTP, UTP; Homo sapiens, Vaccinia virus, Autographa californica nucleopolyhedrovirus [Shuman 1982, Vankatesan 1990, Guarino 1998]
- no activity with GDP; Homo sapiens, Vaccinia virus [Shuman 1982, Vankatesan 1990]
- no activity with GMP; Vaccinia virus [Shuman 1982]
- no activity with m7GTP; Homo sapiens [Vankatesan 1990]
- no donor: 7-methylGTP; Homo sapiens, Vaccinia virus [Shuman 1982]
- specificity overview; Vaccinia virus, Saccharomyces cerevisiae, Triticum aestivum, Homo sapiens [Martin 1976, Wang 1984, Keith 1982, Vankatesan 1990]
- the N-terminal of the enzyme promotes the recruitment of FACT (facilitates chromatin transcription that enhances the engagement of RNA polymerase II into transcriptional elongation) to the coding sequence of an active gene, ADH1, independently of mRNA capping activity. The absence of the N-terminal enzyme domain decreases FACT targeting to ADH1 and consequently reduces the engagement of RNA polymerase II in transcriptional elongation, leading to promoter-proximal accumulation of RNA polymerase II; Saccharomyces cerevisiae, Saccharomyces cerevisiae YSB709 [Sen 2017]
- 2'-fluoro-2'-deoxy-GTP + pp(5')RNA -> 2'-fluoro-2'-deoxy-G(5')ppp(5')RNA + diphosphate (0.16fold efficiency compared with substrate GTP); Paramecium bursaria Chlorella virus 1 [Issur 2013]
- 2-amino-6-chloropurine-beta-D-ribose triphosphate + pp(5')RNA -> 2-amino-6-chloropurine-beta-D-ribose-(5')ppp(5')RNA + diphosphate (0.08fold efficiency compared with substrate GTP); Paramecium bursaria Chlorella virus 1 [Issur 2013]
- 3'-deoxy-GTP + pp(5')RNA -> 3'-deoxy-G(5')ppp(5')RNA + diphosphate (0.15fold efficiency compared with substrate GTP); Paramecium bursaria Chlorella virus 1 [Issur 2013]
- 3'-O-methyl-GTP + mRNA -> ?; Saccharomyces cerevisiae [Fujiwara 2019]
- 3'-O-methyl-GTP + pp(5')RNA -> 3'-O-methyl-G(5')ppp(5')RNA + diphosphate (0.38fold efficiency compared with substrate GTP); Paramecium bursaria Chlorella virus 1 [Issur 2013]
- 5'-NAD-capped RNA + ? -> ? (NudC is a single-strand-specific RNA-decapping enzyme with a strong preference for a purine as first nucleotide. NudC prefers NAD-RNA over NAD(H) by several orders of magnitude. The enzyme has strong preference for RNAs with at least three unpaired nucleotides at their 5' ends); Escherichia coli [Hoefer 2016]
- 6-methylthio-GTP + pp(5')RNA -> 6-methylthio-G(5')ppp(5')RNA + diphosphate (0.07fold efficiency compared with substrate GTP); Paramecium bursaria Chlorella virus 1 [Issur 2013]
- 6-thio-GTP + pp(5')RNA -> 6-thio-G(5')ppp(5')RNA + diphosphate (0.16fold efficiency compared with substrate GTP); Paramecium bursaria Chlorella virus 1 [Issur 2013]
- 8-[(6-amino)hexyl]-amino-GTP-ATTO-680 + pp(5')RNA -> G(5')ppp(5')RNA + diphosphate + ? (fluorescent substrate analog); Chikungunya virus [Bullard-Feibelman 2016]
- 8-bromo-GTP + pp(5')RNA -> 8-bromo-G(5')ppp(5')RNA + diphosphate (0.40fold efficiency compared with substrate GTP); Paramecium bursaria Chlorella virus 1 [Issur 2013]
- 8-iodoGTP + pp(5')RNA -> 8-iodo-G(5')ppp(5')RNA + diphosphate (1.0fold efficiency compared with substrate GTP); Paramecium bursaria Chlorella virus 1 [Issur 2013]
- dGTP + pp(5')RNA -> dG(5')ppp(5')RNA + diphosphate (no activity); Homo sapiens [Shuman 1982, Vankatesan 1990]
- dGTP + pp(5')RNA <=> dG(5')ppp(5')RNA + diphosphate (low activity; product: deoxyguanosine residue linked 5' through three phosphates to the 5' position of the terminal residue); Autographa californica nucleopolyhedrovirus [Guarino 1998]
- dGTP + pp(5')RNA <=> dG(5')ppp(5')RNA + diphosphate (product: deoxyguanosine residue linked 5' through three phosphates to the 5' position of the terminal residue); Vaccinia virus [Martin 1976, Shuman 1982]
- GTP + (5')pp(5')-AACA(C/U)-mRNA -> diphosphate + G(5')ppp(5')-AACA(C/U)-mRNA (the 5'-AAC sequence in the substrate RNAs is strictly essential for RNA capping with the L protein); Lyssavirus rabies, Lyssavirus rabies RC-HL [Ogino 2016]
- GTP + (5')ppPur-mRNA -> diphosphate + G(5')pppPur-mRNA; Homo sapiens [Picard-Jean 2013]
- GTP + (5')ppPur-mRNA <=> diphosphate + G(5')pppPur-mRNA (active site structure, overview); Acanthamoeba polyphaga Mimivirus [Benarroch 2008]
- GTP + (5')ppPur-mRNA <=> diphosphate + G(5')pppPur-mRNA (two-step reaction, usage of a synthetic RNA substrate of 81 nucleotides from a PCR template encoding the 5' terminal portion of the PBCV-1 DNA polymerase gene, with a T7 RNA polymerase promoter, assay method development and evaluation, overview); Paramecium bursaria Chlorella virus 1 [Souliere 2008]
- GTP + diphosphate terminated poly(A) with an average chain length of 2000 nucleotides -> ?; Homo sapiens [Shuman 1982]
- GTP + diphosphate-ended poly(A) -> ?; Homo sapiens [Vankatesan 1990]
- GTP + lambdac17RNA -> ?; Homo sapiens [Vankatesan 1990]
- GTP + pp(5')A(pA)n -> ?; Triticum aestivum [Keith 1982]
- GTP + pp(5')ApGp -> G(5')ppp(5')ApGp + diphosphate (product: guanosine residue linked 5' through three phosphates to the 5' position of the terminal residue); Saccharomyces cerevisiae [Wang 1984]
- GTP + pp(5')ApGp => G(5')ppp(5')ApGp + diphosphate; Homo sapiens [Shuman 1982]
- GTP + pp(5')ApGp => G(5')ppp(5')ApGp + diphosphate (product: guanosine residue linked 5' through three phosphates to the 5' position of the terminal residue); Homo sapiens [Vankatesan 1990]
- GTP + pp(5')GCC(A2,U2G)n -> ?; Saccharomyces cerevisiae [Itoh 1984b]
- GTP + pp(5')GpCpC <=> G(5')ppp(5')GpCpC + diphosphate (product: guanosine residue linked 5' through three phosphates to the 5' position of the terminal residue); Rattus norvegicus [Shuman 1982]
- GTP + pp(5')GpXp <=> G(5')ppp(5')GpXp + diphosphate (product: guanosine residue linked 5' through three phosphates to the 5' position of the terminal residue); bluetongue virus serotype 10 [Martinez-Costas 1998]
- GTP + pp(5')RNA -> G(5')ppp(5')RNA + diphosphate; Vaccinia virus, Banna virus, Trypanosoma brucei, Paramecium bursaria Chlorella virus 1 [Bougie 2004b, Jaafar 2005, Takagi 2007, Issur 2013]
- GTP + pp(5')RNA -> G(5')ppp(5')RNA + diphosphate (enzyme can modify synthetic poly(A) to form the structure m7G(5')ppp(5')AmP; product: guanosine residue linked 5' through three phosphates to the 5' position of the terminal residue); Vaccinia virus [Ensinger 1975]
- GTP + pp(5')RNA -> G(5')ppp(5')RNA + diphosphate (formation of a covalent intermediate enzyme-GMP; product: guanosine residue linked 5' through three phosphates to the 5' position of the terminal residue); Saccharomyces cerevisiae, Mus musculus [Itoh 1984b, Ho 1998a]
- GTP + pp(5')RNA -> G(5')ppp(5')RNA + diphosphate (molecular basis of substrate recognition by the RNA-capping enzyme); Saccharomyces cerevisiae [Bougie 2004a]
- GTP + pp(5')RNA -> G(5')ppp(5')RNA + diphosphate (only the alpha-phosphate is transferred; product: guanosine residue linked 5' through three phosphates to the 5' position of the terminal residue); Vaccinia virus [Ensinger 1975]
- GTP + pp(5')RNA -> G(5')ppp(5')RNA + diphosphate (product: guanosine residue linked 5' through three phosphates to the 5' position of the terminal residue); Vaccinia virus, Vaccinia virus WR, Saccharomyces cerevisiae, Homo sapiens, tobacco mosaic virus, Triticum aestivum, Mus musculus, Paramecium bursaria Chlorella virus 1, Avian orthoreovirus, Avian orthoreovirus 1733 [Martin 1975a, Monroy 1978a, Itho 1987, Groner 1978, Shibagaki 1992, Dunigan 1990, Shuman 1990a, Shuman 1990b, Itoh 1984a, Keith 1982, Myette 1996, Yue 1997, Yamada-Okabe 1998, Hakansson 1998, Ho 1998b, Hsiao 2002]
- GTP + pp(5')RNA -> G(5')ppp(5')RNA + diphosphate (reversible formation of a covalent intermediate enzyme-GMP; product: guanosine residue linked 5' through three phosphates to the 5' position of the terminal residue); Saccharomyces cerevisiae [Itoh 1984b]
- GTP + pp(5')RNA -> G(5')ppp(5')RNA + diphosphate (specific for GTP; product: guanosine residue linked 5' through three phosphates to the 5' position of the terminal residue); Kluyveromyces lactis [Tiggemann 2001]
- GTP + pp(5')RNA -> G(5')ppp(5')RNA + diphosphate (the acceptor is diphosphate terminated poly(A); product: guanosine residue linked 5' through three phosphates to the 5' position of the terminal residue); Bos taurus, Homo sapiens [Nishikawa 1982, Vankatesan 1990]
- GTP + pp(5')RNA -> G(5')ppp(5')RNA + diphosphate (the acceptor is unmethylated vaccinia virus mRNA; product: guanosine residue linked 5' through three phosphates to the 5' position of the terminal residue); Vaccinia virus [Ensinger 1975]
- GTP + pp(5')RNA -> G(5')ppp(5')RNA + diphosphate (the enzymes isolated guanylyltransferase domian, residues 211-597, is catalytically active in vitro; product: guanosine residue linked 5' through three phosphates to the 5' position of the terminal residue); Mus musculus [Ho 1998a]

References:
[Myette J.R.; Niles E.G. 1996] Myette J.R.; Niles E.G. Characterization of the vaccinia virus RNA 5¦-triphosphatase and nucleoside triphosphate phosphohydrolase activities (1996), J. Biol. Chem., 271, 11945-11952.
[Martin 1975a] Martin, S.A.; Paoletti, E.; Moss, B. Purification of mRNA guanylyltransferase and mRNA (guanine-7-) methyltransferase from vaccinia virions (1975), J. Biol. Chem., 250, 9322-9329.
[Martin 1975b] Martin, S.A.; Moss, B. Modification of RNA by mRNA guanylyltransferase and mRNA (guanine-7-)methyltransferase from vaccinia virions (1975), J. Biol. Chem., 250, 9330-9335.
[Ensinger 1975] Ensinger, M.J.; Martin, S.A.; Paoletti, E.; Moss, B. Modification of the 5-terminus of mRNA by soluble guanylyl and methyl transferases from vaccinia virus (1975), Proc. Natl. Acad. Sci. USA, 72, 2525-2529.
[Martin 1976] Martin, S.A.; Moss, B. mRNA guanylyltransferase and mRNA (guanine-7-)-methyltransferase from vaccinia virions. Donor and acceptor substrate specificites (1976), J. Biol. Chem., 251, 7313-7321.
[Monroy 1978a] Monroy, G.; Spencer, E.; Hurwitz, J. Purification of mRNA guanylyltransferase from vaccinia virions (1978), J. Biol. Chem., 253, 4481-4489.
[Itho 1987] Itho, N.; Yamada, H.; Kaziro, Y.; Mizumoto, K. Messenger RNA guanylyltransferase from Saccharomyces cerevisiae. Large scale purification, subunit functions, and subcellular localization (1987), J. Biol. Chem., 262, 1989-1995.
[Groner 1978] Groner, Y.; Aviv, H. Methylation and capping of RNA polymerase II primary transcripts by HeLa nuclear homogenates (1978), Biochemistry, 17, 977-982.
[Shibagaki 1992] Shibagaki, Y.; Gilboa, E.; Itho, N.; Yamada, H.; Nagata, S.; Mizumoto, K. mRNA capping enzyme. Isolation and characterization of the gene encoding mRNA guanylytransferase subunit from Saccharomyces cerevisiae (1992), J. Biol. Chem., 267, 9521-9528.
[Shuman 1982] Shuman, S.; Hurwitz, J. Capping enzyme (1982), The Enzymes, 3rd. Ed. (Boyer, P. D. , ed. ), 15, 245-265.
[Dunigan 1990] Dunigan, D.D.; Zaitlin, M. Capping of tobacco mosaic virus RNA. Analysis of viral-coded guanylyltransferase-like activity (1990), J. Biol. Chem., 265, 7779-7786.
[Shuman 1990a] Shuman, S. Catalytic activity of vaccinia mRNA capping enzyme subunits coexpressed in Escherichia coli (1990), J. Biol. Chem., 265, 11960-11966.
[Shuman 1990b] Shuman, S.; Morham, S.G. Domain structure of vaccinia virus mRNA capping enzyme. Activity of the Mr 95,000 subunit expressed in Escherichia coli (1990), J. Biol. Chem., 265, 11967-11972.
[Itoh 1984a] Itoh, N.; Mizumoto, K.; Kaziro, Y. Messenger RNA guanylyltransferase from Saccharomyces cerevisiae. I. Purification and subunit structure (1984), J. Biol. Chem., 259, 13923-13929.
[Itoh 1984b] Itoh, N.; Mizumoto, K.; Kaziro, Y. Messenger RNA guanlyltransferase from Saccharomyces cerevisiae. II. Catalytic properties (1984), J. Biol. Chem., 259, 13930-13936.
[Wang 1984] Wang, D.; Shatkin, A.J. Synthesis of Gp4N and Gp3N compounds by guanylyltransferase purified from yeast (1984), Nucleic Acids Res., 12, 2303-2315.
[Itoh 1983] Itoh, N.; Mizumoto, K.; Kaziro, Y. Partial purification and characterization of mRNA guanylyltransferase from Saccharomyces cerevisiae (1983), FEBS Lett., 155, 161-166.
[Nishikawa 1982] Nishikawa, Y.; Chambon, P. Purification of mRNA guanylyltransferase from calf thymus (1982), EMBO J., 1, 485-492.
[Keith 1982] Keith, J.M.; Venkatesan, S.; Gershowitz, A.; Moss, B. Purification and characterization of the messenger ribonucleic acid capping enzyme GTP:RNA guanylyltransferase from wheat germ (1982), Biochemistry, 21, 327-333.
[Venkatesan 1980] Venkatesan, S.; Gershowitz, A.; Moss, B. Purification and characterization of mRNA guanylyltransferase from HeLa cell nuclei (1980), J. Biol. Chem., 255, 2829-2834.
[Vankatesan 1990] Vankatesan, S.; Moss, B. Donor and acceptor specificities of HeLa cell mRNA guanylyltransferase (1990), J. Biol. Chem., 255, 2835-2842.
[Mao 1991] Mao, Z.; Joklik, W.K. Isolation and enzymatic characterization of protein lambda 2, the reovirus guanylyltransferase (1991), Virology, 185, 377-386.
[Monroy 1978b] Monroy, G.; Spencer, E.; Hurwitz, J. Characteristics of reactions catalyzed by purified guanylyltransferase from vaccinia virus (1978), J. Biol. Chem., 253, 4490-4498.
[Fresco 1994] Fresco, L.D.; Buratowski, S. Active site of the mRNA-capping enzyme guanylyltransferase from Saccharomyces cerevisiae: similarity to the nucleotidyl attachment motif of DNA and RNA ligases (1994), Proc. Natl. Acad. Sci. USA, 91, 6624-6628.
[Myette 1996] Myette, J.R.; Niles, E.g. Domain structure of the vaccinia virus mRNA capping enzyme. Expression in Escherichia coli of a subdomain possessing the RNA 5'-triphosphatase and guanylyltransferase activities and a kinetic comparison to the full-size enzyme (1996), J. Biol. Chem., 271, 11936-11944.
[Yue 1997] Yue, Z.; Maldonado, E.; Pillutla, R.; Cho, H.; Reinberg, D.; Shatkin, A.J. Mammalian capping enzyme complements mutant Saccharomyces cerevisiae lacking mRNA guanylyltransferase and selectively binds the elongating form of RNA polymerase II (1997), Proc. Natl. Acad. Sci. USA, 94, 12898-12903.
[Yamada-Okabe 1998] Yamada-Okabe, T.; Mio, T.; Matsui, M.; Kashima, Y.; Arisawa, M.; Yamada-Okabe, H. Isolation and characterization of the Candida albicans gene for mRNA 5'-triphosphatase: association of mRNA 5'-triphosphatase and mRNA 5'-guanylyltransferase activities is essential for the function of mRNA 5'-capping enzyme in vivo (1998), FEBS Lett., 435, 49-54.
[Ho 1998a] Ho, C.K.; Sriskanda, V.; McCracken, S.; Bentley, D.; Schwer, B.; Shuman, S. The guanylyltransferase domain of mammalian mRNA capping enzyme binds to the phosphorylated carboxyl-terminal domain of RNA polymerase II (1998), J. Biol. Chem., 273, 9577-9585.
[Hakansson 1998] Hakansson, K.; Wigley, D.B. Structure of a complex between a cap analog and mRNA guanylyl transferase demonstrates the structural chemistry of RNA capping (1998), Proc. Natl. Acad. Sci. USA, 95, 1505-1510.
[Ho 1998b] Ho, C.K.; Schwer, B.; Shuman, S. Genetic, physical, and functional interactions between the triphosphatase and guanylyltransferase components of the yeast mRNA capping apparatus (1998), Mol. Cell. Biol., 18, 5189-5198.
[Martinez-Costas 1998] Martinez-Costas, J.; Sutton, G.; Ramadevi, N.; Roy, P. Guanylyltransferase and RNA 5'-triphosphatase activities of the purified expressed VP4 protein of bluetongue virus (1998), J. Mol. Biol., 280, 859-866.
[Guarino 1998] Guarino, L.A.; Jin, J.; Dong, W. Guanylyltransferase activity of the LEF-4 subunit of baculovirus RNA polymerase (1998), J. Virol., 72, 10003-10010.
[Luongo 2000] Luongo, C.L.; Reinisch, K.M.; Harrison, S.C.; Nibert, M.L. Identification of the guanylyltransferase region and active site in reovirus mRNA capping protein l2 (2000), J. Biol. Chem., 275, 2804-2810.
[Tiggemann 2001] Tiggemann, M.; Jeske, S.; Larsen, M.; Meinhardt, F. Kluyveromyces lactis cytoplasmic plasmid pGKL2: heterologous expression of Orf3p and proof of guanylyltransferase and mRNA-triphosphatase activities (2001), Yeast, 18, 815-825.
[Hsiao 2002] Hsiao, J.; Martinez-Costas, J.; Benavente, J.; Vakharia, V.N. Cloning, Expression, and Characterization of Avian Reovirus Guanylyltransferase (2002), Virology, 296, 288-299.
[Bougie 2004a] Bougie, I.; Parent, A.; Bisaillon, M. Thermodynamics of ligand binding by the yeast mRNA-capping enzyme reveals different modes of binding (2004), Biochem. J., 384, 411-420.
[Bougie 2004b] Bougie, I.; Bisaillon, M. The broad spectrum antiviral nucleoside ribavirin as a substrate for a viral RNA capping enzyme (2004), J. Biol. Chem., 279, 22124-22130.
[Hausmann 2005] Hausmann, S.; Altura, M.A.; Witmer, M.; Singer, S.M.; Elmendorf, H.G.; Shuman, S. Yeast-like mRNA capping apparatus in Giardia lamblia (2005), J. Biol. Chem., 280, 12077-12086.
[Jaafar 2005] Jaafar, F.M.; Attoui, H.; Mertens, P.P.C.; de Micco, P.; de Lamballerie, X. Identification and functional analysis of VP3, the guanylyltransferase of Banna virus (genus Seadornavirus, family Reoviridae) (2005), J. Gen. Virol., 86, 1141-1146.
[Huang 2004] Huang, Y.L.; Han, Y.T.; Chang, Y.T.; Hsu, Y.H.; Meng, M. Critical residues for GTP methylation and formation of the covalent m7GMP-enzyme intermediate in the capping enzyme domain of bamboo mosaic virus (2004), J. Virol., 78, 1271-1280.
[Takagi 2007] Takagi, Y.; Sindkar, S.; Ekonomidis, D.; Hall, M.P.; Ho, C.K. Trypanosoma brucei encodes a bifunctional capping enzyme essential for cap 4 formation on the spliced leader RNA (2007), J. Biol. Chem., 282, 15995-16005.
[Souliere 2008] Souliere, M.F.; Perreault, J.P.; Bisaillon, M. Kinetic and thermodynamic characterization of the RNA guanylyltransferase reaction (2008), Biochemistry, 47, 3863-3874.
[Benarroch 2008] Benarroch, D.; Smith, P.; Shuman, S. Characterization of a trifunctional mimivirus mRNA capping enzyme and crystal structure of the RNA triphosphatase domain (2008), Structure, 16, 501-512.
[Swift 2012] Swift, R.V.; Ong, C.D.; Amaro, R.E. Magnesium-induced nucleophile activation in the guanylyltransferase mRNA capping enzyme (2012), Biochemistry, 51, 10236-10243.
[Lin 2012] Lin, H.Y.; Yu, C.Y.; Hsu, Y.H.; Meng, M. Functional analysis of the conserved histidine residue of Bamboo mosaic virus capping enzyme in the activity for the formation of the covalent enzyme-m7GMP intermediate (2012), FEBS Lett., 586, 2326-2331.
[Stahla-Beek 2012] Stahla-Beek, H.J.; April, D.G.; Saeedi, B.J.; Hannah, A.M.; Keenan, S.M.; Geiss, B.J. Identification of a novel antiviral inhibitor of the flavivirus guanylyltransferase enzyme (2012), J. Virol., 86, 8730-8739.
[Picard-Jean 2013] Picard-Jean, F.; Bougie, I.; Shuto, S.; Bisaillon, M. The immunosuppressive agent mizoribine monophosphate is an inhibitor of the human RNA capping enzyme (2013), PLoS ONE, 8, e54621.
[Chu 2011] Chu, C.; Das, K.; Tyminski, J.R.; Bauman, J.D.; Guan, R.; Qiu, W.; Montelione, G.T.; Arnold, E.; Shatkin, A.J. Structure of the guanylyltransferase domain of human mRNA capping enzyme (2011), Proc. Natl. Acad. Sci. USA, 108, 10104-10108.
[Hu 2011] Hu, R.; Lin, M.; Hsu, Y.; Meng, M. Mutational effects of the consensus aromatic residues in the mRNA capping domain of Bamboo mosaic virus on GTP methylation and virus accumulation (2011), Virology, 411, 15-24.
[Doamekpor 2014] Doamekpor, S.K.; Sanchez, A.M.; Schwer, B.; Shuman, S.; Lima, C.D. How an mRNA capping enzyme reads distinct RNA polymerase II and Spt5 CTD phosphorylation codes (2014), Genes Dev., 28, 1323-1336.
[Bullard-Feibelman 2016] Bullard-Feibelman, K.M.; Fuller, B.P.; Geiss, B.J. A sensitive and robust high-throughput screening assay for inhibitors of the Chikungunya virus nsP1 capping enzyme (2016), PLoS ONE, 11, e0158923.
[Issur 2013] Issur, M.; Bougie, I.; Despins, S.; Bisaillon, M. Enzymatic synthesis of RNAs capped with nucleotide analogues reveals the molecular basis for substrate selectivity of RNA capping enzyme: impacts on RNA metabolism (2013), PLoS ONE, 8, e75310.
[Takizawa 2013] Takizawa, N.; Fujiwara, T.; Yamasaki, M.; Saito, A.; Fukao, A.; Nomoto, A.; Mizumoto, K. The essential role for the RNA triphosphatase Cet1p in nuclear import of the mRNA capping enzyme Cet1p-Ceg1p complex of Saccharomyces cerevisiae (2013), PLoS ONE, 8, e78000.
[Bharati 2016] Bharati, A.P.; Singh, N.; Kumar, V.; Kashif, M.; Singh, A.K.; Singh, P.; Singh, S.K.; Siddiqi, M.I.; Tripathi, T.; Akhtar, M.S. The mRNA capping enzyme of Saccharomyces cerevisiae has dual specificity to interact with CTD of RNA Polymerase II (2016), Sci. Rep., 6, 31294.
[Kyrieleis 2014] Kyrieleis, O.J.; Chang, J.; de la Pena, M.; Shuman, S.; Cusack, S. Crystal structure of vaccinia virus mRNA capping enzyme provides insights into the mechanism and evolution of the capping apparatus (2014), Structure, 22, 452-465.
[Tate 2016] Tate, J.; Boldt, R.L.; McFadden, B.D.; DCosta, S.M.; Lewandowski, N.M.; Shatzer, A.N.; Gollnick, P.; Condit, R.C. Biochemical analysis of the multifunctional vaccinia mRNA capping enzyme encoded by a temperature sensitive virus mutant (2016), Virology, 487, 27-40.
[Sen 2017] Sen, R.; Kaja, A.; Ferdoush, J.; Lahudkar, S.; Barman, P.; Bhaumik, S.R. An mRNA capping enzyme targets FACT to the active gene to enhance the engagement of RNA polymerase II into transcriptional elongation (2017), Mol. Cell. Biol., 37, e00029-17 .
[Hoefer 2016] Hoefer, K.; Li, S.; Abele, F.; Frindert, J.; Schlotthauer, J.; Grawenhoff, J.; Du, J.; Patel, D.; Jaeschke, A. Structure and function of the bacterial decapping enzyme NudC (2016), Nat. Chem. Biol., 12, 730-734 .
[Ramanathan 2016] Ramanathan, A.; Robb, G.; Chan, S. mRNA capping Biological functions and applications (2016), Nucleic Acids Res., 44, 7511-7526 .
[Mullen 2017] Mullen, N.J.; Price, D.H. Hydrogen peroxide yields mechanistic insights into human mRNA capping enzyme function (2017), PLoS ONE, 12, e0186423 .
[Fujiwara 2019] Fujiwara, R.; Damodaren, N.; Wilusz, J.; Murakami, K. The capping enzyme facilitates promoter escape and assembly of a follow-on preinitiation complex for reinitiation (2019), Proc. Natl. Acad. Sci. USA, 116, 22573-22582 .
[Chen 2017] Chen, P.; Zhou, Z.; Yao, X.; Pang, S.; Liu, M.; Jiang, W.; Jiang, J.; Zhang, Q. Capping enzyme mRNA-cap/RNGTT regulates hedgehog pathway activity by antagonizing protein kinase A (2017), Sci. Rep., 7, 2891 .
[Ogino 2016] Ogino, M.; Ito, N.; Sugiyama, M.; Ogino, T. The rabies virus L protein catalyzes mRNA capping with GDP polyribonucleotidyltransferase activity (2016), Viruses, 8, 144 .